Phorate
Homo sapiens, Comparative Toxicogenomics Database, MeSH D010702

Phorate metabolite results in decreased activity of protein:
- ACHE (PMID 30625376)

Phorate results in decreased activity of protein:
- ACHE (PMID 30625376)

Phorate metabolite affects the activity of protein:
- TP53 (PMID 35435491)
